Pathway figure: TLR9 activation Figure PS-NPs exposure can cause DNA damage, activate TLR9/MYD88 pathway and promote the release of inflammatory factors through IRF 5
Paper: Polystyrene Nanoplastics Induce DNA Damage and Excitotoxicity in Whole-Brain Organoids: The Role of the TLR9/MyD88 Pathway. Yizhe Wei, et al. Toxics. 2026 Jan;14(1). PMC12845748, F7
Possible Homo sapiens genes, matched automatically to the figure's text: IRF5, TLR9, MYD88

Caption: Mechanism of TLR9 activation Figure PS-NPs exposure can cause DNA damage, activate TLR9/MYD88 pathway and promote the release of inflammatory factors through IRF 5. Exposure of PS-NPs also triggers increased c-Fos expression, resulting in altered neural activity
